Organism: Vibrio vulnificus (strain CMCP6)

Sub-pathway: UDP from UMP (UMPK route)
Step 1 of 1: Uridylate kinase, gene pyrH (VV1_1861), UniProt Q8DBF9, EC 2.7.4.22
  UMP + ATP = UDP + ADP [RHEA:24400]
  Regulation: Allosterically activated by GTP. Inhibited by UTP.
  Location: Cytoplasm
  Function: Catalyzes the reversible phosphorylation of UMP to UDP.
  Evidence for the pathway: by sequence model

Sub-pathway: CTP from UDP
Step 2 of 2: CTP synthase, gene pyrG (VV1_1578), UniProt Q8DC63, EC 6.3.4.2
  UTP + L-glutamine + ATP + H2O = CTP + L-glutamate + ADP + phosphate + 2 H(+) [RHEA:26426]
  L-glutamine + H2O = L-glutamate + NH4(+) [RHEA:15889]
  UTP + NH4(+) + ATP = CTP + ADP + phosphate + 2 H(+) [RHEA:16597]
  Regulation: Allosterically activated by GTP, when glutamine is the substrate; GTP has no effect on the reaction when ammonia is the substrate. The allosteric effector GTP functions by stabilizing the protein conformation that binds the tetrahedral intermediate(s) formed during glutamine hydrolysis. Inhibited by the product CTP, via allosteric rather than competitive inhibition.
  Function: Catalyzes the ATP-dependent amination of UTP to CTP with either L-glutamine or ammonia as the source of nitrogen. Regulates intracellular CTP levels through interactions with the four ribonucleotide triphosphates.
  Evidence for the pathway: by sequence model

Pathway: CTP biosynthesis via de novo pathway (pyrimidine metabolism) in Vibrio vulnificus (strain CMCP6).
